Tricarboxylic acid cycle in Rickettsia conorii (strain ATCC VR-613 / Malish 7)

Class: Carbohydrate metabolism

Member: Succinate dehydrogenase cytochrome b556 subunit, gene sdhC (RC0168), UniProt Q92J99
  Cofactors: heme
  Location: Cell inner membrane; Multi-pass membrane protein
  Function: Membrane-anchoring subunit of succinate dehydrogenase (SDH).
Member: Succinate dehydrogenase hydrophobic membrane anchor subunit, gene sdhD (RC0169), UniProt Q92J98
  Cofactors: heme
  Location: Cell inner membrane; Multi-pass membrane protein
  Function: Membrane-anchoring subunit of succinate dehydrogenase (SDH).

Sub-pathway: isocitrate from oxaloacetate
Step 1 of 2: Citrate synthase, gene gltA (RC1308), UniProt P51042, EC 2.3.3.16
  oxaloacetate + acetyl-CoA + H2O = citrate + CoA + H(+) [RHEA:16845]
  Regulation: Allosterically inhibited by NADH.
Step 2 of 2: Aconitate hydratase A, gene acnA (RC1233), UniProt Q92G90, EC 4.2.1.3, 4.2.1.99
  citrate = D-threo-isocitrate [RHEA:10336]
  (2S,3R)-3-hydroxybutane-1,2,3-tricarboxylate = 2-methyl-cis-aconitate + H2O [RHEA:17941]
  Cofactors: [4Fe-4S] cluster
  Evidence for the pathway: by similarity

Sub-pathway: succinate from succinyl-CoA (ligase route)
Step 1 of 1: Succinate--CoA ligase [ADP-forming] subunit beta, gene sucC (RC0599), UniProt Q92I21, EC 6.2.1.5
  succinyl-CoA + ADP + phosphate => succinate + ATP + CoA [RHEA:17661]
  succinyl-CoA + GDP + phosphate => GTP + succinate + CoA [RHEA:22120]
  Cofactors: Mg(2+)
  Evidence for the pathway: by sequence model
Step 1 of 1: Succinate--CoA ligase [ADP-forming] subunit alpha, gene sucD (RC0598), UniProt Q92I22, EC 6.2.1.5
  succinyl-CoA + ADP + phosphate => succinate + ATP + CoA [RHEA:17661]
  succinyl-CoA + GDP + phosphate => GTP + succinate + CoA [RHEA:22120]
  Function: Succinyl-CoA synthetase functions in the citric acid cycle (TCA), coupling the hydrolysis of succinyl-CoA to the synthesis of either ATP or GTP and thus represents the only step of substrate-level phosphorylation in the TCA. The alpha subunit of the enzyme binds the substrates coenzyme A and phosphate, while succinate binding and nucleotide specificity is provided by the beta subunit.
  Evidence for the pathway: by sequence model

Sub-pathway: fumarate from succinate (bacterial route)
Step 1 of 1: Succinate dehydrogenase flavoprotein subunit, gene sdhA (RC0170), UniProt Q92J97, EC 1.3.5.1
  a quinone + succinate = fumarate + a quinol [RHEA:40523]
  Cofactors: FAD
  Location: Cell inner membrane; Peripheral membrane protein; Cytoplasmic side
  Evidence for the pathway: by similarity
Step 1 of 1: Succinate dehydrogenase iron-sulfur subunit, gene sdhB (RC0069), UniProt Q92JJ8, EC 1.3.5.1
  a quinone + succinate = fumarate + a quinol [RHEA:40523]
  Cofactors: [2Fe-2S] cluster, [3Fe-4S] cluster, [4Fe-4S] cluster

Sub-pathway: (S)-malate from fumarate
Step 1 of 1: Fumarate hydratase class II, gene fumC (RC1012), UniProt Q92GW0, EC 4.2.1.2
  (S)-malate = fumarate + H2O [RHEA:12460]
  Location: Cytoplasm
  Function: Involved in the TCA cycle. Catalyzes the stereospecific interconversion of fumarate to L-malate.
  Evidence for the pathway: by sequence model
